Compound: Fortimicin KL1
KEGG compound C17973

Properties
* Formula: C13H28N4O7
* Exact mass: 352.1958
* Mol weight: 352.384

Cross-references
* PubChem: 96024193
* ChEBI: 81424
* NIKKAJI: J697.002H
